Relations of Homo sapiens USP12-DT in Comparative Toxicogenomics Database, through Pathway Commons

USP12-DT is affected by S-(1,2-dichlorovinyl)-L-cysteine [PMID 35811015]; lipopolysaccharide [PMID 35811015].